Automatic matches of the figure's words to Homo sapiens gene names (unchecked): PTPRR, PLA2G10, HHIP, HNF1A, MNAT1, GSK3B, SF3B1, BRAF, GTF2H3, DDX50, GRB2, PRKACA, DNMT1, ABL1, TMUB2, GNAS, AMER1, CDC25B, LAT, RAC2, TGFB3, CSF1R, FZD7, PRKAR2B, IL2RB, CD14, GAS1, LEFTY2, THBS4, TNC

Caption: Significant genes from Pathway Panel. Gene expression of 23 paired patient tumor samples and matched control samples were obtained using NanoString nCounter PanCancer Pathway Panel. The pairwise t test was performed for the tumor samples and matched controls, and the cutoff of FDR <0.05 was used to define significantly differentially expressed genes. Red bar, overexpressed; blue bar, underexpressed. Abbreviation: FDR, false discovery rate.
Paper: Molecular Profiling of Exceptional Responders to Cancer Therapy. Marijo Bilusic, et al. Oncologist. 2021 Mar;26(3):186-195. PMC7930427, F2
Pathway figure: Molecular Profiling of Exceptional Responders to Cancer Therapy
